15-deoxy-delta(12,14)-prostaglandin J2
Rattus norvegicus, Comparative Toxicogenomics Database, MeSH C097240

15-deoxy-delta(12,14)-prostaglandin J2 results in increased expression of mRNA:
- Socs1, Socs3 (PMID 12584205)
- Fos (PMID 11687581)
- Gstp1 (PMID 11600134)
- Hmox1 (PMID 15994020)
- Pparg (PMID 10662598)

15-deoxy-delta(12,14)-prostaglandin J2 results in increased expression of protein:
- Nes, Th (PMID 15212945)
- Gstp1 (PMID 11600134)
- Pparg (PMID 10662598)

15-deoxy-delta(12,14)-prostaglandin J2 results in increased cleavage of protein:
- Casp3, Parp1 (PMID 23973622)

15-deoxy-delta(12,14)-prostaglandin J2 results in decreased expression of mRNA:
- Gfap (PMID 15994020)
- Il1rn (PMID 15751073)

15-deoxy-delta(12,14)-prostaglandin J2 results in decreased activity of protein:
- Nos2, Nos3 (PMID 11890746)

15-deoxy-delta(12,14)-prostaglandin J2 results in decreased expression of protein:
- Il1b (PMID 16461118)

15-deoxy-delta(12,14)-prostaglandin J2 results in increased phosphorylation of protein:
- Ptpn11 (PMID 12584205)

Interactions in context:
- 15-deoxy-delta(12,14)-prostaglandin J2 inhibits the reaction [AGT protein results in decreased expression of PPARG protein] (PMID 18278065)
- 15-deoxy-delta(12,14)-prostaglandin J2 inhibits the reaction [AGT protein results in increased expression of and results in increased secretion of SERPINE1 protein] (PMID 18278065)
- 15-deoxy-delta(12,14)-prostaglandin J2 inhibits the reaction [AGT protein results in increased expression of SERPINE1 mRNA] (PMID 18278065)
- 15-deoxy-delta(12,14)-prostaglandin J2 inhibits the reaction [AGT protein results in increased expression of TGFB1 protein] (PMID 18278065)
- 2-chloro-5-nitrobenzanilide inhibits the reaction [15-deoxy-delta(12,14)-prostaglandin J2 inhibits the reaction [AGT protein results in increased expression of and results in increased secretion of SERPINE1 protein]] (PMID 18278065)
- 2-chloro-5-nitrobenzanilide inhibits the reaction [15-deoxy-delta(12,14)-prostaglandin J2 inhibits the reaction [AGT protein results in increased expression of SERPINE1 mRNA]] (PMID 18278065)
- bisphenol A diglycidyl ether inhibits the reaction [15-deoxy-delta(12,14)-prostaglandin J2 inhibits the reaction [AGT protein results in increased expression of and results in increased secretion of SERPINE1 protein]] (PMID 18278065)
- bisphenol A diglycidyl ether inhibits the reaction [15-deoxy-delta(12,14)-prostaglandin J2 inhibits the reaction [AGT protein results in increased expression of SERPINE1 mRNA]] (PMID 18278065)
- [delta(12)-prostaglandin J(2) co-treated with 9-deoxy-delta-9-prostaglandin D2 co-treated with 15-deoxy-delta(12,14)-prostaglandin J2] results in increased cleavage of CASP3 protein (PMID 23973622)
- 15-deoxy-delta(12,14)-prostaglandin J2 inhibits the reaction [manganese chloride results in increased phosphorylation of CHUK protein] (PMID 22245093)
- 15-deoxy-delta(12,14)-prostaglandin J2 inhibits the reaction [Oxygen deficiency results in increased expression of and results in increased activity of EGR1 protein] (PMID 12468449)
- 15-deoxy-delta(12,14)-prostaglandin J2 inhibits the reaction [Oxygen deficiency results in increased expression of EGR1 mRNA] (PMID 12468449)
- 2-(2-amino-3-methoxyphenyl)-4H-1-benzopyran-4-one inhibits the reaction [15-deoxy-delta(12,14)-prostaglandin J2 results in increased expression of FOS mRNA] (PMID 11687581)
- U 0126 inhibits the reaction [15-deoxy-delta(12,14)-prostaglandin J2 results in increased expression of FOS mRNA] (PMID 11687581)
- Wortmannin inhibits the reaction [15-deoxy-delta(12,14)-prostaglandin J2 results in increased expression of FOS mRNA] (PMID 11687581)
- 15-deoxy-delta(12,14)-prostaglandin J2 inhibits the reaction [ochratoxin A results in decreased expression of GFAP mRNA] (PMID 15994020)
- Soybean Oil promotes the reaction [15-deoxy-delta(12,14)-prostaglandin J2 results in increased expression of GSTP1 mRNA] (PMID 11600134)
- Soybean Oil promotes the reaction [15-deoxy-delta(12,14)-prostaglandin J2 results in increased expression of GSTP1 protein] (PMID 11600134)
- ochratoxin A inhibits the reaction [15-deoxy-delta(12,14)-prostaglandin J2 results in increased expression of HMOX1 mRNA] (PMID 15994020)
- [15-deoxy-delta(12,14)-prostaglandin J2 co-treated with IL1B protein] results in decreased secretion of IL1B protein (PMID 15751073)
- 15-deoxy-delta(12,14)-prostaglandin J2 results in increased phosphorylation of and results in increased activity of MAPK1 protein (PMID 11687581)
- 2-(2-amino-3-methoxyphenyl)-4H-1-benzopyran-4-one inhibits the reaction [15-deoxy-delta(12,14)-prostaglandin J2 results in increased phosphorylation of and results in increased activity of MAPK1 protein] (PMID 11687581)
- U 0126 inhibits the reaction [15-deoxy-delta(12,14)-prostaglandin J2 results in increased phosphorylation of and results in increased activity of MAPK1 protein] (PMID 11687581)
- 15-deoxy-delta(12,14)-prostaglandin J2 results in increased phosphorylation of and results in increased activity of MAPK3 protein (PMID 11687581)
- 2-(2-amino-3-methoxyphenyl)-4H-1-benzopyran-4-one inhibits the reaction [15-deoxy-delta(12,14)-prostaglandin J2 results in increased phosphorylation of and results in increased activity of MAPK3 protein] (PMID 11687581)
- U 0126 inhibits the reaction [15-deoxy-delta(12,14)-prostaglandin J2 results in increased phosphorylation of and results in increased activity of MAPK3 protein] (PMID 11687581)
- 15-deoxy-delta(12,14)-prostaglandin J2 results in increased expression of and affects the localization of NFE2L2 protein (PMID 22245093)
- manganese chloride inhibits the reaction [15-deoxy-delta(12,14)-prostaglandin J2 results in increased expression of NFE2L2 protein] (PMID 22245093)
- 15-deoxy-delta(12,14)-prostaglandin J2 inhibits the reaction [manganese chloride results in increased degradation of NFKBIA protein] (PMID 22245093)
- 15-deoxy-delta(12,14)-prostaglandin J2 inhibits the reaction [ochratoxin A results in increased expression of NOS2 mRNA] (PMID 15994020)
- 15-deoxy-delta(12,14)-prostaglandin J2 results in decreased activity of and results in decreased expression of NOS2 protein (PMID 16461118)
- 15-deoxy-delta(12,14)-prostaglandin J2 inhibits the reaction [manganese chloride results in decreased expression of PARK7 mRNA] (PMID 22245093)
- 15-deoxy-delta(12,14)-prostaglandin J2 inhibits the reaction [manganese chloride results in decreased expression of PARK7 protein] (PMID 22245093)
- [delta(12)-prostaglandin J(2) co-treated with 9-deoxy-delta-9-prostaglandin D2 co-treated with 15-deoxy-delta(12,14)-prostaglandin J2] results in increased cleavage of PARP1 protein (PMID 23973622)
- 15-deoxy-delta(12,14)-prostaglandin J2 inhibits the reaction [ochratoxin A results in increased expression of PPARG mRNA] (PMID 15994020)
- 15-deoxy-delta(12,14)-prostaglandin J2 inhibits the reaction [manganese chloride affects the localization of RELA protein] (PMID 22245093)
- 15-deoxy-delta(12,14)-prostaglandin J2 inhibits the reaction [Lipopolysaccharides results in increased phosphorylation of STAT1 protein] (PMID 12584205)
- 15-deoxy-delta(12,14)-prostaglandin J2 inhibits the reaction [Lipopolysaccharides results in increased phosphorylation of STAT3 protein] (PMID 12584205)

Effects on cell and tissue processes:
- 15-deoxy-delta(12,14)-prostaglandin J2 results in increased apoptotic process, in Pancreas, Cell Line, Tumor (PMID 11854617)
- [delta(12)-prostaglandin J(2) co-treated with 9-deoxy-delta-9-prostaglandin D2 co-treated with 15-deoxy-delta(12,14)-prostaglandin J2] results in increased apoptotic process, in Neurons (PMID 23973622)
- 15-deoxy-delta(12,14)-prostaglandin J2 results in increased cell death, in Neurons (PMID 23973622)
- Acetylcysteine inhibits the reaction [15-deoxy-delta(12,14)-prostaglandin J2 results in increased cell death], in Neurons (PMID 23973622)
- Glutathione inhibits the reaction [15-deoxy-delta(12,14)-prostaglandin J2 results in increased cell death], in Neurons (PMID 23973622)
- 15-deoxy-delta(12,14)-prostaglandin J2 inhibits the reaction [Estradiol results in increased cell population proliferation], in Myocytes, Smooth Muscle, Cell Line (PMID 12649180)
- 15-deoxy-delta(12,14)-prostaglandin J2 results in increased protein ubiquitination, in Neurons (PMID 23973622)
- [delta(12)-prostaglandin J(2) co-treated with 9-deoxy-delta-9-prostaglandin D2 co-treated with 15-deoxy-delta(12,14)-prostaglandin J2] results in increased protein ubiquitination, in Neurons (PMID 23973622)
- [Soot affects regulation of metabolic process] which results in decreased abundance of 15-deoxy-delta(12,14)-prostaglandin J2, in Serum (PMID 31437482)
